Possible Homo sapiens genes, matched automatically to the figure's text: AGT, ACE, ACE2

Caption: (A) Pathway of hyperglycemia-induction of intrarenal RAS activation and kidney injury in diabetes. Hyperglycemia stimulates Agt gene expression via Nrf2 expression and enhances ROS generation and pro-fibrotic gene expression via activation of NADPH oxidase and TGF-β1 signalling by Ang II, respectively, which eventually leads to kidney damage. (B) Antagonistic effect of exogenous Ang 1-7 on intrarenal RAS activation and kidney injury in diabetes. Exogenous Ang 1-7 improves ACE2 levels which effectively degrades Ang II and inhibits its downstream signalling. Ang 1-7 also limits Ang II formation by inhibiting Nrf2-stimulation of Agt gene expression and attenuating the ACE2/Ang 1-7/MasR axis, which eventually leads to a healthy kidney condition. (Ang II is shown as yellow circles and Ang 1-7 is shown as red circles) (modified from http://www.servier.com/Powerpoint-image-bank)
Paper: Angiotensin-(1-7): A Novel Peptide to Treat Hypertension and Nephropathy in Diabetes?. Ranjit Singh Padda, et al. J Diabetes Metab. ;6(10):10.4172/2155-6156.1000615. PMC4716813, Figure 2
Pathway figure: Angiotensin-(1-7): A Novel Peptide to Treat Hypertension and Nephropathy in Diabetes?
